Regulator: JAK2 (Janus kinase 2) (part 2 of 2)
Species: Homo sapiens
Database: CollecTRI2
Regulator class: candidate transcription cofactor
Content: signed links from curated resources and from text mining of abstracts (ExTRI2); counts in brackets are statements of an increase or a decrease

Activated targets, continued:
- CCNA2: ExTRI2; PMID 31943454
- PTPA (protein phosphatase 2 phosphatase activator): ExTRI2; PMID 12076969
- YTHDC2 (YTH N6-methyladenosine RNA binding protein C2): ExTRI2; PMID 33370249
- CAMK2G: ExTRI2; PMID 34521112
- KDR: ExTRI2; PMID 16825198
- MMP13: ExTRI2 (10 up, 0 down); PMID 25948792, 21482542, 15601621, 38129709, 21606625, 21468922, 25172660
- UCP1: ExTRI2 (2 up, 0 down); PMID 26515423
- F3: ExTRI2 (2 up, 0 down); PMID 23238822, 18308368
- CASP8: ExTRI2 (3 up, 0 down); PMID 17565448, 12602946
- TNF: ExTRI2 (21 up, 0 down); PMID 36639048, 36514159, 34225736, 20393690, 32380573, 27450794, 28385490, 8701438 and 8 more
- CDA (cytidine deaminase): ExTRI2; PMID 34031055
- MYC: ExTRI2, SIGNOR (24 up, 3 down); PMID 12370803, 10702306, 33123268, 19180571, 21156283, 29278657, 25151964, 22523564 and 16 more
- KCNA3: ExTRI2 (2 up, 0 down); PMID 25644777
- SLC12A2: ExTRI2 (2 up, 0 down); PMID 25377086
- ABCG2: ExTRI2 (3 up, 0 down); PMID 30617282, 23150485
- HAS2: ExTRI2 (3 up, 1 down); PMID 24847057, 35518338, 33669634
- CALR: ExTRI2; PMID 28314843, 25068507, 30735328
- STIP1 (stress induced phosphoprotein 1): ExTRI2; PMID 35269562
- IGF1: ExTRI2 (27 up, 1 down); PMID 30140255, 37162340, 16574984, 34568312, 14551225, 23791761, 11796503, 22999939 and 21 more
- CRK: ExTRI2; PMID 11369622
- ANXA2: ExTRI2; PMID 21928315
- WASF3: ExTRI2 (3 up, 0 down); PMID 24778926, 23677069
- LGALS3: ExTRI2; PMID 27402956
- LYN: ExTRI2 (3 up, 0 down); PMID 19234487, 23583449
- MIR181B1: ExTRI2; PMID 25347472
- S100A10: ExTRI2; PMID 21928315
- SMPD2: ExTRI2; PMID 19542364
- ZFP36L1: ExTRI2 (2 up, 0 down); PMID 10601634
- CSF2: ExTRI2 (5 up, 0 down); PMID 11222391, 23688618, 37864908, 18089573
- SOCS2 (suppressor of cytokine signaling 2): ExTRI2 (2 up, 1 down); PMID 23372669, 35352806, 37594110, 22090359
- SMAD2: ExTRI2; PMID 28334068
- TGFB1: ExTRI2 (12 up, 2 down); PMID 12453907, 34335747, 36400249, 37354258, 21509626, 34991659, 30995068, 18035585 and 3 more
- CCL5: ExTRI2 (4 up, 0 down); PMID 23300960, 21893572, 24244375, 35280699
- PPP3CA: ExTRI2; PMID 22401280
- DDR1: ExTRI2 (3 up, 0 down); PMID 21335558, 22336030
- SH2B1: ExTRI2; PMID 10777618, 9343427, 10912517, 9694882
- NOS1: ExTRI2; PMID 22580898
- FCGR1A: ExTRI2; PMID 7995951
- ADAR: ExTRI2 (2 up, 0 down); PMID 27292188
- FGF23: ExTRI2; PMID 30672553
- PGP: ExTRI2 (2 up, 0 down); PMID 35562984, 28669723
- ATF4: ExTRI2; PMID 34488550
- NANOG: ExTRI2 (4 up, 0 down); PMID 35387234, 25691062, 21151131, 31534499, 33529470
- PSMB10: ExTRI2; PMID 32331228
- SLC7A5 (solute carrier family 7 member 5): ExTRI2; PMID 34717796
- FOS: ExTRI2 (22 up, 0 down); PMID 9473212, 10512880, 8647882, 11313464, 10551884, 9028942, 7543102, 16781847 and 8 more
- ADAMTS5: ExTRI2; PMID 21482542
- TFAM: ExTRI2 (2 up, 0 down); PMID 14969715
- MMP10: ExTRI2 (2 up, 0 down); PMID 20032397, 21335558, 22336030
- CARTPT: ExTRI2; PMID 16876574
- HCAR3: ExTRI2; PMID 26413812
- GRAMD1B: ExTRI2; PMID 29934528
- CRP: ExTRI2; PMID 8701438
- TNFRSF18 (TNF receptor superfamily member 18): ExTRI2; PMID 32889153
- DNMT1: ExTRI2 (3 up, 0 down); PMID 30763768, 24947242, 30668980
- NOS2: ExTRI2 (63 up, 3 down); PMID 10203355, 10600756, 22085833, 18481258, 11178937, 12571850, 21477644, 8813644 and 37 more
- TNFSF11: ExTRI2 (21 up, 2 down); PMID 29685509, 29438885, 26621504, 22034096, 12952963, 23406906, 32370570, 28708884 and 10 more
- ERN1: ExTRI2; PMID 37461622
- MMP7 (matrix metallopeptidase 7): ExTRI2; PMID 33194732
- CDKN1A: ExTRI2 (5 up, 4 down); PMID 20196786, 32210710, 30599913, 12949733, 30074127, 21128225, 35035696, 24947242 and 2 more
- BNIP3: ExTRI2 (2 up, 0 down); PMID 24462646
- ITPR3: ExTRI2 (5 up, 0 down); PMID 16257270, 23238822
- SLC2A1: ExTRI2; PMID 34765550
- RAC1: ExTRI2; PMID 18767036
- FABP4: ExTRI2; PMID 31732953
- KLF4: ExTRI2; PMID 20601445, 30787270
- ARHGEF1: ExTRI2; PMID 20098430
- NCF1: ExTRI2; PMID 17157199
- CIITA: ExTRI2; PMID 28484267
- SOCS3: ExTRI2 (19 up, 7 down); PMID 34821076, 21368206, 23372669, 15649407, 18237746, 32044397, 15072573, 19272793 and 14 more
- TSPO: ExTRI2; PMID 37408083
- DNMT3B: ExTRI2; PMID 17998942
- IL6: ExTRI2 (51 up, 1 down); PMID 36639048, 29401601, 24058756, 11858938, 28686728, 27088889, 23622344, 30597628 and 36 more
- CPXM2: ExTRI2; PMID 32280274
- PTH: ExTRI2; PMID 27611607
- CS: ExTRI2; PMID 21731759
- CD47 (CD47 molecule): ExTRI2 (2 up, 0 down); PMID 35397421
- CEBPB: ExTRI2 (2 up, 0 down); PMID 21268070, 31315045, 31295563
- IL1B: ExTRI2 (25 up, 2 down); PMID 28083517, 18035585, 16934228, 30742923, 28990048, 25889736, 31615322, 28385490 and 14 more
- REG3A: ExTRI2; PMID 25779676
- PTGS2 (prostaglandin-endoperoxide synthase 2): ExTRI2 (35 up, 5 down); PMID 17982107, 23376640, 31736008, 29894800, 32212198, 19154413, 34198336, 21734188 and 16 more
- BCAR1 (BCAR1 scaffold protein, Cas family member): ExTRI2; PMID 11369622
- BIRC5: ExTRI2; PMID 28038379
- TWIST2: ExTRI2 (2 up, 0 down); PMID 27654855, 26515594
- PSMB8: ExTRI2; PMID 32331228
- CD163: ExTRI2; PMID 36612128
- NRP1: ExTRI2; PMID 30242073

Repressed targets (122):
- CEMIP (cell migration inducing hyaluronidase 1): ExTRI2; PMID 33669634
- DPP4 (dipeptidyl peptidase 4): ExTRI2; PMID 31849507
- CYP19A1 (cytochrome P450 family 19 subfamily A member 1): ExTRI2; PMID 36202220
- PLN (phospholamban): ExTRI2; PMID 12504822
- ALB (albumin): ExTRI2; PMID 28424277
- THPO (thrombopoietin): ExTRI2 (1 up, 1 down); PMID 25485912, 26154508, 25115888, 33369745, 20008195
- RBP1 (retinol binding protein 1): ExTRI2; PMID 22308028
- PTP4A3 (protein tyrosine phosphatase 4A3): ExTRI2; PMID 36741246
- GPX1 (glutathione peroxidase 1): ExTRI2 (0 up, 2 down); PMID 26850477
- CCL8 (C-C motif chemokine ligand 8): ExTRI2; PMID 4291680
- ZSWIM4 (zinc finger SWIM-type containing 4): ExTRI2; PMID 34102191
- AQP1 (aquaporin 1 (Colton blood group)): ExTRI2; PMID 25793528
- GATA3 (GATA binding protein 3): ExTRI2; PMID 23372669
- CDK5 (cyclin dependent kinase 5): ExTRI2; PMID 34847985
- PPIB (peptidylprolyl isomerase B): ExTRI2 (1 up, 1 down); PMID 35384084
- LSR (lipolysis stimulated lipoprotein receptor): ExTRI2; PMID 27036040
- GPNMB (glycoprotein nmb): ExTRI2; PMID 32188902
- BTF3 (basic transcription factor 3): ExTRI2; PMID 28276310
- S1PR1 (sphingosine-1-phosphate receptor 1): ExTRI2; PMID 33313203
- KCND2 (potassium voltage-gated channel subfamily D member 2): ExTRI2; PMID 12504822
- FOXO1 (forkhead box O1): ExTRI2 (1 up, 3 down); PMID 37671837, 24977668, 22941110
- IL33 (interleukin 33): ExTRI2; PMID 33548083
- PLIN2 (perilipin 2): ExTRI2; PMID 22426621
- CFTR (CF transmembrane conductance regulator): ExTRI2; PMID 16051699
- TLR4 (toll like receptor 4): ExTRI2 (1 up, 1 down); PMID 34457118, 28415571
- COL2A1 (collagen type II alpha 1 chain): ExTRI2 (0 up, 2 down); PMID 12223098
- TRPM7 (transient receptor potential cation channel subfamily M member 7): ExTRI2 (0 up, 2 down); PMID 27010689
- LPIN1 (lipin 1): ExTRI2 (0 up, 2 down); PMID 19281795
- GPX3 (glutathione peroxidase 3): ExTRI2; PMID 37884167
- CCND2 (cyclin D2): ExTRI2 (1 up, 2 down); PMID 32165235, 17486076, 16632470
- RAB27B (RAB27B, member RAS oncogene family): ExTRI2 (1 up, 1 down); PMID 37317974, 37317963
- TFF1 (trefoil factor 1): ExTRI2; PMID 21907792
- PAK1 (p21 (RAC1) activated kinase 1): ExTRI2 (1 up, 1 down); PMID 25472536, 27566291, 26043691, 17726028, 25466889
- AURKA (aurora kinase A): ExTRI2; PMID 21557940
- CD83 (CD83 molecule): ExTRI2 (1 up, 1 down); PMID 33046620, 35045965
- SLC8A1 (solute carrier family 8 member A1): ExTRI2; PMID 26859825, 27119652
- TDRD7 (tudor domain containing 7): ExTRI2; PMID 28782829
- MUC5AC (mucin 5AC, oligomeric mucus/gel-forming): ExTRI2 (1 up, 1 down); PMID 28942146, 33325534
- BDNF (brain derived neurotrophic factor): ExTRI2 (1 up, 2 down); PMID 28603428, 31545956
- MMP1 (matrix metallopeptidase 1): ExTRI2 (1 up, 1 down); PMID 35794391, 18664717
- PIEZO1 (piezo type mechanosensitive ion channel component 1 (Er blood group)): ExTRI2 (0 up, 2 down); PMID 38165047
- PDGFRB (platelet derived growth factor receptor beta): ExTRI2 (0 up, 2 down); PMID 30777101
- NFKBIA (NFKB inhibitor alpha): ExTRI2; PMID 20872791
- BATF2 (basic leucine zipper ATF-like transcription factor 2): ExTRI2; PMID 26221484
- PTEN (phosphatase and tensin homolog): ExTRI2; PMID 21075308
- SOX11 (SRY-box transcription factor 11): ExTRI2; PMID 30530749
- RARA (retinoic acid receptor alpha): ExTRI2 (1 up, 1 down); PMID 22308028, 12393611
- NOTCH2 (notch receptor 2): ExTRI2; PMID 37567042
- MIR144 (microRNA 144): ExTRI2; PMID 29791864
- TJP1 (tight junction protein 1): ExTRI2; PMID 34943061
- SLTM (SAFB like transcription modulator): ExTRI2; PMID 35813296
- GJA1 (gap junction protein alpha 1): ExTRI2 (1 up, 1 down); PMID 24733040, 32620936, 31908570
- SLAMF7 (SLAM family member 7): ExTRI2; PMID 34921959
- GPX4 (glutathione peroxidase 4): ExTRI2; PMID 36958437
- CYP11A1 (cytochrome P450 family 11 subfamily A member 1): ExTRI2; PMID 16684834
- GREB1 (growth regulating estrogen receptor binding 1): ExTRI2; PMID 21907792
- NR0B2 (nuclear receptor subfamily 0 group B member 2): ExTRI2 (1 up, 1 down); PMID 21172343, 12665520
- CDKN2A (cyclin dependent kinase inhibitor 2A): ExTRI2; PMID 20196786, 21520296, 12504822, 29917141
- VCAM1 (vascular cell adhesion molecule 1): ExTRI2 (1 up, 1 down); PMID 28624443, 23285079
- EIF4EBP1 (eukaryotic translation initiation factor 4E binding protein 1): ExTRI2; PMID 24830942
- LCN2 (lipocalin 2): ExTRI2 (2 up, 2 down); PMID 19009554, 28185846, 31719034, 29867513, 21216818, 21133718
- PPARA (peroxisome proliferator activated receptor alpha): ExTRI2 (1 up, 4 down); PMID 24242046
- BMP4 (bone morphogenetic protein 4): ExTRI2; PMID 32001529
- ABCB1 (ATP binding cassette subfamily B member 1): ExTRI2 (1 up, 1 down); PMID 29670920, 26360705, 25058526, 27394416
- INPP5D (inositol polyphosphate-5-phosphatase D): ExTRI2; PMID 35609769
- ITGAM (integrin subunit alpha M): ExTRI2; PMID 17899078
- IQGAP1 (IQ motif containing GTPase activating protein 1): ExTRI2; PMID 27566291
- LOX (lysyl oxidase): ExTRI2 (0 up, 3 down); PMID 21148317, 31743080
- P2RX7 (purinergic receptor P2X 7): ExTRI2 (1 up, 1 down); PMID 34464722
- KCNMA1 (potassium calcium-activated channel subfamily M alpha 1): ExTRI2; PMID 29440315
- CHEK1 (checkpoint kinase 1): ExTRI2 (1 up, 1 down); PMID 29627078, 27286446
- MIR183 (microRNA 183): ExTRI2; PMID 34118143
- MERTK (MER proto-oncogene, tyrosine kinase): ExTRI2; PMID 30571460
- BCL6 (BCL6 transcription repressor): ExTRI2 (1 up, 1 down); PMID 23708665, 28922406
- MTOR (mechanistic target of rapamycin kinase): ExTRI2 (0 up, 2 down); PMID 27470402, 27788478, 23510463
- CXCR4 (C-X-C motif chemokine receptor 4): ExTRI2; PMID 21447649
- MIR10A (microRNA 10a): ExTRI2; PMID 31353963
- CXCR6 (C-X-C motif chemokine receptor 6): ExTRI2 (0 up, 2 down); PMID 23142594
- MAPK14 (mitogen-activated protein kinase 14): ExTRI2 (1 up, 1 down); PMID 34059095, 24677703
- MYOG (myogenin): ExTRI2; PMID 35319902
- TP63 (tumor protein p63): ExTRI2; PMID 37846594
- FOXO3 (forkhead box O3): ExTRI2; PMID 34035823
- BARD1 (BRCA1 associated RING domain 1): ExTRI2; PMID 33439503
- SREBF1 (sterol regulatory element binding transcription factor 1): ExTRI2 (1 up, 1 down); PMID 28083517, 23407880, 31261036
- SCD (stearoyl-CoA desaturase): ExTRI2; PMID 20109524
- BCL2L11 (BCL2 like 11): ExTRI2 (0 up, 3 down); PMID 20160166, 21247487
- CCL1 (C-C motif chemokine ligand 1): ExTRI2 (1 up, 2 down); PMID 4291680, 18981157
- NFE2 (nuclear factor, erythroid 2): ExTRI2 (1 up, 1 down); PMID 29724716, 22579713
- SNAI1 (snail family transcriptional repressor 1): ExTRI2 (1 up, 1 down); PMID 24573038, 18271926
- BECN1 (beclin 1): ExTRI2 (1 up, 1 down); PMID 35067814, 34997949
- CCL7 (C-C motif chemokine ligand 7): ExTRI2 (0 up, 2 down); PMID 4291680, 18981157
- EPHB1 (EPH receptor B1): ExTRI2; PMID 18006272
- PLCG1 (phospholipase C gamma 1): ExTRI2 (1 up, 1 down); PMID 25394487, 21918248
- EPO (erythropoietin): ExTRI2; PMID 24004818, 30843002
- SIRT1 (sirtuin 1): ExTRI2; PMID 27977755
- PRKAR2A (protein kinase cAMP-dependent type II regulatory subunit alpha): ExTRI2; PMID 35508616
- TRAF6 (TNF receptor associated factor 6): ExTRI2 (1 up, 1 down); PMID 33623402
- THBD (thrombomodulin): ExTRI2; PMID 17577920
- IL9 (interleukin 9): ExTRI2; PMID 33067970
- AMH (anti-Mullerian hormone): ExTRI2 (0 up, 2 down); PMID 23503941
- PDLIM3 (PDZ and LIM domain 3): ExTRI2; PMID 28782829
- JUN (Jun proto-oncogene, AP-1 transcription factor subunit): ExTRI2; PMID 30584667
- BRD4 (bromodomain containing 4): ExTRI2; PMID 31621555
- IDH1 (isocitrate dehydrogenase (NADP(+)) 1): ExTRI2; PMID 30862724
- MIR216A (microRNA 216a): ExTRI2; PMID 30840282
- MYB (MYB proto-oncogene, transcription factor): ExTRI2; PMID 22579713
- EDIL3 (EGF like and discoidin domains 3): ExTRI2 (1 up, 1 down); PMID 32603314
- S100A7 (S100 calcium binding protein A7): ExTRI2 (0 up, 2 down); PMID 27498343
- GSK3B (glycogen synthase kinase 3 beta): ExTRI2 (1 up, 1 down); PMID 16517948, 19542364, 28488208
- HP (haptoglobin): ExTRI2; PMID 28324773
- SLC40A1 (solute carrier family 40 member 1): ExTRI2 (0 up, 2 down); PMID 35380825, 37967601, 28188131
- PPP2CA (protein phosphatase 2 catalytic subunit alpha): ExTRI2; PMID 11440634
- EIF2B5 (eukaryotic translation initiation factor 2B subunit epsilon): ExTRI2; PMID 35710311
- TET3 (tet methylcytosine dioxygenase 3): ExTRI2; PMID 30763768
- FSHR (follicle stimulating hormone receptor): ExTRI2; PMID 36202220
- GRB10 (growth factor receptor bound protein 10): ExTRI2; PMID 9632636
- DEFB4B (defensin beta 4B): ExTRI2; PMID 27498343
- NLRC3 (NLR family CARD domain containing 3): ExTRI2; PMID 32584509
- NPY2R (neuropeptide Y receptor Y2): ExTRI2; PMID 28864114
- P4HB (prolyl 4-hydroxylase subunit beta): ExTRI2; PMID 34400417
- BGLAP (bone gamma-carboxyglutamate protein): ExTRI2 (1 up, 1 down); PMID 28782829, 34580847
- HMGA2 (high mobility group AT-hook 2): ExTRI2 (1 up, 1 down); PMID 28057739

Targets with no sign in the literature, given a positive sign by the database's default rules (82):
- DLGAP5 (DLG associated protein 5): ExTRI2; PMID 36155021
- GTF2I (general transcription factor IIi): ExTRI2; PMID 11313464
- FLNA (filamin A): ExTRI2; PMID 23340249
- SLC6A12 (solute carrier family 6 member 12): ExTRI2; PMID 26639094
- PRDX5 (peroxiredoxin 5): ExTRI2; PMID 33407391
- NACA2 (nascent polypeptide associated complex subunit alpha 2): ExTRI2; PMID 26859825
- NRP2 (neuropilin 2): ExTRI2; PMID 35533267
- ATOH1 (atonal bHLH transcription factor 1): ExTRI2; PMID 29168692
- NEUROD1 (neuronal differentiation 1): ExTRI2; PMID 30763768
- ATXN1L (ataxin 1 like): ExTRI2; PMID 26639094
- PVT1 (Pvt1 oncogene): ExTRI2; PMID 33712566
- KCND3 (potassium voltage-gated channel subfamily D member 3): ExTRI2; PMID 25644777
- NR1I2 (nuclear receptor subfamily 1 group I member 2): ExTRI2; PMID 27394416
- SH3BP4 (SH3 domain binding protein 4): ExTRI2; PMID 26166822
- PAGR1 (PAXIP1 associated glutamate rich protein 1): ExTRI2; PMID 28077919
- STOML2 (stomatin like 2): ExTRI2; PMID 32346607
- KEAP1 (kelch like ECH associated protein 1): ExTRI2; PMID 37759514
- AGER (advanced glycosylation end-product specific receptor): ExTRI2; PMID 28465704
- TUB (TUB bipartite transcription factor): ExTRI2; PMID 22966070
- IGF1R (insulin like growth factor 1 receptor): ExTRI2; PMID 9492017
- IL11 (interleukin 11): ExTRI2; PMID 21042281
- IL6ST (interleukin 6 cytokine family signal transducer): ExTRI2; PMID 7812050
- PLEK2 (pleckstrin 2): ExTRI2; PMID 36719747, 29202466
- VTCN1 (V-set domain containing T cell activation inhibitor 1): ExTRI2; PMID 35505420, 26211593
- IL23R (interleukin 23 receptor): ExTRI2; PMID 27193299
- STK11 (serine/threonine kinase 11): ExTRI2; PMID 24913037
- CFLAR (CASP8 and FADD like apoptosis regulator): ExTRI2; PMID 16384930
- DOK2 (docking protein 2): ExTRI2; PMID 30652956
- DOK4 (docking protein 4): ExTRI2; PMID 14963042
- CHI3L1 (chitinase 3 like 1): ExTRI2; PMID 29729901
- CLCF1 (cardiotrophin like cytokine factor 1): ExTRI2; PMID 28951873
- ABCG1 (ATP binding cassette subfamily G member 1): ExTRI2; PMID 34445501
- CCDC80 (coiled-coil domain containing 80): ExTRI2; PMID 23449887
- DDOST (dolichyl-diphosphooligosaccharide--protein glycosyltransferase non-catalytic subunit): ExTRI2; PMID 28465704
- HDAC2 (histone deacetylase 2): ExTRI2; PMID 25380525
- MIR34A (microRNA 34a): ExTRI2; PMID 32391256
- PCNA (proliferating cell nuclear antigen): ExTRI2; PMID 28444938
- CYP11B2 (cytochrome P450 family 11 subfamily B member 2): ExTRI2; PMID 25602349, 22331364, 28810263
- GNRH1 (gonadotropin releasing hormone 1): ExTRI2; PMID 22161498, 21209203
- SPAG9 (sperm associated antigen 9): ExTRI2; PMID 25951811
- GRIN2B (glutamate ionotropic receptor NMDA type subunit 2B): ExTRI2; PMID 30830585
- MMP8 (matrix metallopeptidase 8): ExTRI2; PMID 37550636
- MIR4429 (microRNA 4429): ExTRI2; PMID 35722358
- STAG3 (STAG3 cohesin complex component): ExTRI2; PMID 32232334
- MIR1265 (microRNA 1265): ExTRI2; PMID 35473503
- CEL (carboxyl ester lipase): ExTRI2; PMID 16847321
- MAOA (monoamine oxidase A): ExTRI2; PMID 23124025
- SCN8A (sodium voltage-gated channel alpha subunit 8): ExTRI2; PMID 32599005
- TLR3 (toll like receptor 3): ExTRI2; PMID 37649892
- CDKN1B (cyclin dependent kinase inhibitor 1B): ExTRI2; PMID 21423214, 20196786
- SOX9 (SRY-box transcription factor 9): ExTRI2; PMID 35640164
- RNPC3 (RNA binding region (RNP1, RRM) containing 3): ExTRI2; PMID 31885183
- MUC5B (mucin 5B, oligomeric mucus/gel-forming): ExTRI2; PMID 12624114
- TBX1 (T-box transcription factor 1): ExTRI2; PMID 31982878
- CXCL6 (C-X-C motif chemokine ligand 6): ExTRI2; PMID 30763329
- ABCC2 (ATP binding cassette subfamily C member 2): ExTRI2; PMID 27394416
- CTLA4 (cytotoxic T-lymphocyte associated protein 4): ExTRI2; PMID 10842319
- RUNX1 (RUNX family transcription factor 1): ExTRI2; PMID 34299194
- TSPYL5 (TSPY like 5): ExTRI2; PMID 28196872
- SEC22B (SEC22 homolog B, vesicle trafficking protein): ExTRI2; PMID 35053345
- CRISP3 (cysteine rich secretory protein 3): ExTRI2; PMID 37550636
- HSPD1 (heat shock protein family D (Hsp60) member 1): ExTRI2; PMID 24733040
- CD9 (CD9 molecule): ExTRI2; PMID 21063023
- KL (klotho): ExTRI2; PMID 36166115
- CCNL2 (cyclin L2): ExTRI2; PMID 35220934
- STAP2 (signal transducing adaptor family member 2): ExTRI2; PMID 17368569
- GHRHR (growth hormone releasing hormone receptor): ExTRI2; PMID 32123064
- TIMP4 (TIMP metallopeptidase inhibitor 4): ExTRI2; PMID 17707437
- SLC34A1 (solute carrier family 34 member 1): ExTRI2; PMID 26639094
- LTF (lactotransferrin): ExTRI2; PMID 37550636
- IL3RA (interleukin 3 receptor subunit alpha): ExTRI2; PMID 7605989
- SLC5A3 (solute carrier family 5 member 3): ExTRI2; PMID 26639094
- WT1 (WT1 transcription factor): ExTRI2; PMID 20601445, 27167495
- KDM4C (lysine demethylase 4C): ExTRI2; PMID 35654819
- ERFE (erythroferrone): ExTRI2; PMID 26419263
- HGF (hepatocyte growth factor): ExTRI2; PMID 18835816, 21042281
- MAP3K5 (mitogen-activated protein kinase kinase kinase 5): ExTRI2; PMID 19287004
- KISS1 (KiSS-1 metastasis suppressor): ExTRI2; PMID 34424219
- PLG (plasminogen): ExTRI2; PMID 34833950
- JARID2 (jumonji and AT-rich interaction domain containing 2): ExTRI2; PMID 37658635
- PHLPP1 (PH domain and leucine rich repeat protein phosphatase 1): ExTRI2; PMID 22931649
- DPYSL2 (dihydropyrimidinase like 2): ExTRI2; PMID 36621846
